MNXR97926: Endomannosidase (glc1man-producing), Golgi apparatus

Reaction: alpha-D-glucosyl-(1->3)-beta-D-mannose (MNXM1105839) + (alpha-D-mannosyl)7-beta-D-mannosyl-diacetylchitobiosyl-L-asparagine, isoform A (protein) (MNXM5382) = (alpha-D-Glucosyl)-(alpha-D-mannosyl)8-beta-D-mannosyl-diacetylchitobiosyl-L-asparagine (protein) (MNXM5381) + H2O (WATER)
Not balanced or not checked.
Compounds:
- alpha-D-glucosyl-(1->3)-beta-D-mannose (MNXM1105839; chebi:27554), C12H22O11, charge 0, SMILES OC[C@H]1O[C@H](O[C@@H]2[C@H](O)[C@H](O)O[C@H](CO)[C@H]2O)[C@H](O)[C@@H](O)[C@@H]1O
- (alpha-D-mannosyl)7-beta-D-mannosyl-diacetylchitobiosyl-L-asparagine, isoform A (protein) (MNXM5382; biggM:m7masnA)
- (alpha-D-Glucosyl)-(alpha-D-mannosyl)8-beta-D-mannosyl-diacetylchitobiosyl-L-asparagine (protein) (MNXM5381; biggM:g1m8masn)
- H2O (WATER; mnx:WATER), H2O, charge 0, SMILES [H]O[H]

The same reaction in each source database:
- BiGG ENMAN1g (Endomannosidase (glc1man-producing), Golgi apparatus): Glucose-1,3-mannose oligosaccharide + (alpha-D-mannosyl)7-beta-D-mannosyl-diacetylchitobiosyl-L-asparagine, isoform A (protein) = H2O H2O + (alpha-D-Glucosyl)-(alpha-D-mannosyl)8-beta-D-mannosyl-diacetylchitobiosyl-L-asparagine (protein)
